Nicotinamide (cpd00133) in ModelSEED biochemistry

formula C6H6N2O, charge 0, mass 122.0; SMILES NC(=O)c1cccnc1; InChIKey DFPAKSUCGFBDDF-UHFFFAOYSA-N

Synonyms: 3-carbamoylpyridine; 3-pyridinecarboxamide; NICO; Niacinamide; Nicotinamid; Nicotinic acid amide; Nicotinsaeureamid; Nikotinamid

KEGG C00153; MetaCyc NIACINAMIDE; ChEBI 17154; BiGG ncam

Formed in:
- H2O + NAD => H+ + Nicotinamide + ADPribose (rxn00075, EC 3.2.2.5, 3.2.2.6)
- H2O + NADP => H+ + Nicotinamide + ADPribose 2'-phosphate (rxn00089, EC 3.2.2.5, 3.2.2.6)
- NAD + L-Arginine <=> H+ + Nicotinamide + N(omega)-(ADP-D-ribosyl)-L-arginine (rxn00397, EC 2.4.2.31)
- H2O + Nicotinamide ribonucleotide => H+ + ribose-5-phosphate + Nicotinamide (rxn00940, EC 3.2.2.14, 3.2.2.6)
- PPi + Nicotinamide ribonucleotide <=> H+ + PRPP + Nicotinamide (rxn00941, EC 2.4.2.12)
- H2O + N-Ribosylnicotinamide => H+ + D-Ribose + Nicotinamide (rxn00942, EC 3.2.2.1)
- Phosphate + N-Ribosylnicotinamide <=> H+ + Nicotinamide + Ribose 1-phosphate (rxn01646, EC 2.4.2.1)
- NAD + [Dinitrogen reductase] <=> H+ + Nicotinamide + ADP-D-ribosyl-[dinitrogen reductase] (rxn06382, EC 2.4.2.37)
- NAD + Diphthamide <=> H+ + Nicotinamide + EF-2 N-(ADP-D-ribosyl)diphthamide (rxn06577, EC 2.4.2.36)
- H2O [inside] + Nicotinamide ribonucleotide [outside] => H+ [inside] + ribose-5-phosphate [inside] + Nicotinamide [inside] (rxn08996, EC 3.2.2.14)
- Nicotinamide [outside] <=> Nicotinamide [inside] (rxn10867)
- H+ [outside] + Nicotinamide [outside] <=> H+ [inside] + Nicotinamide [inside] (rxn11334)
- H2O [inside] + NAD [outside] => H+ [inside] + Nicotinamide [outside] + ADPribose [outside] (rxn13106)
- NAD + L-Arginyl-protein <=> H+ + Nicotinamide + Protein-Nomega-(ADP-D-ribosyl)-L-arginine (rxn14162, EC 2.4.2.31)
- H2O + Nicotinamide ribonucleotide => H+ + Nicotinamide + alpha-D-Ribose 5-phosphate (rxn15164, EC 3.2.2.14)
- H2O + N-Ribosylnicotinamide => H+ + Nicotinamide + beta-D-Ribofuranose (rxn15165, EC 3.2.2.-, 3.2.2.1)
- L-Arginine + NAD-P-OR-NOP <=> Nicotinamide + CPD-557 (rxn17621, EC 2.4.2.31)
- NAD + Nitrogen-reductases <=> Nicotinamide + ADP-D-ribosyl-nitrogen-reductases (rxn17626, EC 2.4.2.37)
- NAD + 2-phospho-ligated-tRNA <=> H2O + Nicotinamide + ADP-ribose 1'',2''-phosphate + tRNAs (rxn17673, EC 2.7.1.160)
- H2O + NAD-P-OR-NOP <=> Nicotinamide + ADPribose (rxn20264, EC 3.2.2.6)
- H2O + 3-cyanopyridine <=> Nicotinamide (rxn20285, EC 4.2.1.84)
- NAD + DIPHTHAMIDE <=> H+ + Nicotinamide + CPD-12345 (rxn21737, EC 2.4.2.36)
- H2O + N-Ribosylnicotinamide => H+ + Nicotinamide + RIBOSE (rxn24927, EC 3.2.2.-)
- NAD + Glycine + L-Cysteine => 3 H2O + L-Alanine + Nicotinamide + 2-carboxylate-4-methyl-5-beta-(ethyl adenosine 5-diphosphate) thiazole (rxn27029)
- NAD + 2 Diphthamide <=> Nicotinamide + 2 EF-2 N-(ADP-D-ribosyl)diphthamide (rxn27518, EC 2.4.2.36)
- H2O + N-Ribosylnicotinamide <=> H+ + Nicotinamide + Ribose (rxn30964)
- NADP + Niacin <=> Nicotinamide + NAADP (rxn39259, EC 2.4.99.20)
- NAD <=> H+ + Nicotinamide + cADPR (rxn40377)
- NADP <=> H+ + Nicotinamide + 2'-Phospho-cyclic ADP-ribose (rxn40379)
- H2O + NAD + Acetylhistone <=> Nicotinamide + Histone-L-lysine + O-Acetyl-ADP-ribose (rxn40381)
- H2O + NAD + Acetylhistone <=> Nicotinamide + Protein lysine + O-Acetyl-ADP-ribose (rxn40382)
- NAD + Glycine + S-donor <=> 3 H2O + Nicotinamide + 2-carboxylate-4-methyl-5-beta-(ethyl adenosine 5-diphosphate) thiazole (rxn40427)
- NAD + Protein-L-Arginines <=> H+ + Nicotinamide + CPD-557 (rxn40846, EC 2.4.2.31)
- NAD + Cytochrome-c-arginines <=> H+ + Nicotinamide + ADP-D-ribosyl-nitrogen-reductases (rxn42259, EC 2.4.2.37)
- NADP => Nicotinamide + 2'-phospho-cyclic ADP-ribose (rxn42350)
- H2O + NAD + Tubulin-acetyl-L-lysine <=> Nicotinamide + Protein-L-lysine + O-Acetyl-ADP-ribose (rxn42685, EC 2.3.1.cc)
- NAD + Tubulin-acetyl-L-lysine <=> Nicotinamide + a [protein]-N6-[1,1-(5-adenosylyl-alpha-D-ribose-1,2-di-O-yl)ethyl]-L-lysine (rxn43425)
- H2O + NAD + Tubulin-acetyl-L-lysine <=> Nicotinamide + BCCP-monomers + O-Acetyl-ADP-ribose (rxn43637)
- NAD + 2-phospho-ligated-tRNA <=> Nicotinamide + ADP-ribose 1'',2''-phosphate + CPD0-2350 (rxn45091, EC 2.7.1.160)
- NAD + Glycine + H2S => 3 H2O + H+ + Nicotinamide + 2-carboxylate-4-methyl-5-beta-(ethyl adenosine 5-diphosphate) thiazole (rxn45535, EC 2.4.2.59)
- NAD => Nicotinamide + N1-(beta-D-ribosyl)adenosine 5'(P1),5''(P2)-cyclic diphosphate (rxn47591)
- NAD + Glycine + PROT-CYS <=> 3 H2O + 3 H+ + Nicotinamide + 2-carboxylate-4-methyl-5-beta-(ethyl adenosine 5-diphosphate) thiazole + Thyroglobulin-aminoacrylates (rxn47854, EC 2.4.2.60)
- NAD + diphthamide-[translation elongation factor 2] <=> H+ + Nicotinamide + N-(ADP-D-ribosyl)diphthamide-[translation elongation factor 2] (rxn48712)
- NAD + L-arginyl-[dinitrogen reductase] <=> H+ + Nicotinamide + N(omega)-alpha-(ADP-D-ribosyl)-L-arginyl-[dinitrogen reductase] (rxn49186)
- NAD + L-Arginyl-protein <=> H+ + Nicotinamide + N(omega)-(ADP-D-ribosyl)-L-arginyl-[protein] (rxn49261)
- H2O + NADP => H+ + Nicotinamide + ADP-D-ribose 2'-phosphate (rxn49310)
- NAD + Phosphate <=> H+ + Nicotinamide + ADP-D-ribose 1''-phosphate (rxn49370)
- NAD + 2-phospho-ligated-tRNA <=> Nicotinamide + ADP-ribose 1'',2''-phosphate + mature-tRNA (rxn49536)
- H2O + NAD + N(6)-propanoyl-L-lysyl-[protein] <=> Nicotinamide + 3''-O-propanoyl-ADP-D-ribose + L-lysyl-[protein] (rxn49552)
- H2O + NAD + N(6)-(2-hydroxyisobutanoyl)-L-lysyl-[protein] <=> Nicotinamide + 2''-O-(2-hydroxyisobutanoyl)-ADP-D-ribose + L-lysyl-[protein] (rxn49619)
- H2O + NAD + N(6)-acetyl-L-lysyl-[protein] <=> Nicotinamide + O-Acetyl-ADP-ribose + L-lysyl-[protein] (rxn51762)
- H2O + NAD + N(6)-glutaryl-L-lysyl-[protein] <=> Nicotinamide + 2''-O-glutaryl-ADP-D-ribose + L-lysyl-[protein] (rxn52487)
- H2O + NAD + N(6)-succinyl-L-lysyl-[protein] <=> Nicotinamide + 2''-O-succinyl-ADP-D-ribose + L-lysyl-[protein] (rxn52488)
- H2O + NAD + N(6)-malonyl-L-lysyl-[protein] <=> Nicotinamide + 2''-O-malonyl-ADP-D-ribose + L-lysyl-[protein] (rxn52489)
- H2O + NAD + N(6)-acyl-L-lysyl-[protein] <=> Nicotinamide + 2''-O-acyl-ADP-D-ribose + L-lysyl-[protein] (rxn53648)
- NAD + L-aspartyl-[protein] <=> Nicotinamide + 4-O-(ADP-D-ribosyl)-L-aspartyl-[protein] (rxn53698)
- NADP + L-Arginyl-protein <=> H+ + Nicotinamide + N(omega)-(2'-phospho-ADP-D-ribosyl)-L-arginyl-[protein] (rxn53782)
- NAD + Glycine + [ADP-thiazole synthase]-L-cysteine <=> 3 H2O + 2 H+ + Nicotinamide + 2-carboxylate-4-methyl-5-beta-(ethyl adenosine 5-diphosphate) thiazole + [ADP-thiazole synthase]-dehydroalanine (rxn53950)
- NAD + L-cysteinyl-[protein] <=> H+ + Nicotinamide + S-(ADP-D-ribosyl)-L-cysteinyl-[protein] (rxn54131)
- NAD + L-lysyl-[protein] <=> H+ + Nicotinamide + N(6)-(ADP-D-ribosyl)-L-lysyl-[protein] (rxn54428)
- NAD + L-glutamyl-[protein] <=> Nicotinamide + 5-O-(ADP-D-ribosyl)-L-glutamyl-[protein] (rxn54429)
- NAD + L-asparaginyl-[protein] <=> H+ + Nicotinamide + N(4)-(ADP-D-ribosyl)-L-asparaginyl-[protein] (rxn54430)
- NAD + L-seryl-[protein] <=> H+ + Nicotinamide + O-(ADP-D-ribosyl)-L-seryl-[protein] (rxn54431)
- NAD + L-tyrosyl-[protein] <=> H+ + Nicotinamide + O-(ADP-D-ribosyl)-L-tyrosyl-[protein] (rxn54432)
- NAD + [protein]-C-terminal glycine <=> Nicotinamide + [protein]-C-terminal O-(ADP-D-ribosyl)-glycine (rxn54440)
- H2O + NAD + (R)-N(6)-lipoyl-L-lysyl-[protein] <=> Nicotinamide + 2''-O-lipoyl-ADP-D-ribose + L-lysyl-[protein] (rxn55505)
- H2O + alpha-NAD+ => H+ + Nicotinamide + ADPribose (rxn56600)
- H2O + NAD + N(6)-(2E)-butenoyl-L-lysyl-[protein] <=> Nicotinamide + 2''-O-(2E)-but-2-enoyl-ADP-D-ribose + L-lysyl-[protein] (rxn56693)
- NAD + L-Arginyl-protein <=> NH3 + H+ + Nicotinamide + ADP-riboxanated L-argininyl-[protein] (rxn56723)
- H2O + NAD + N(6)-biotinyl-L-lysyl-[protein] <=> Nicotinamide + 2''-O-biotinyl-ADP-D-ribose + L-lysyl-[protein] (rxn56929)
- H2O + NAD + N(6)-hexadecanoyl-L-lysyl-[protein] <=> Nicotinamide + 2''-O-hexadecanoyl-ADP-D-ribose + L-lysyl-[protein] (rxn56947)
- H2O + NAD + N(6)-tetradecanoyl-L-lysyl-[protein] <=> Nicotinamide + 2''-O-tetradecanoyl-ADP-D-ribose + L-lysyl-[protein] (rxn56948)
- H2O + NAD + N(6)-dodecanoyl-L-lysyl-[protein] <=> Nicotinamide + 2''-O-dodecanoyl-ADP-D-ribose + L-lysyl-[protein] (rxn56962)
- H2O + NAD + N(6)-decanoyl-L-lysyl-[protein] <=> Nicotinamide + 2''-O-decanoyl-ADP-D-ribose + L-lysyl-[protein] (rxn56963)
- H2O + NAD + N(6)-octanoyl-L-lysyl-[protein] <=> Nicotinamide + 2''-O-octanoyl-ADP-D-ribose + L-lysyl-[protein] (rxn56964)
- H2O + NAD + N(6)-hexanoyl-L-lysyl-[protein] <=> Nicotinamide + 2''-O-hexanoyl-ADP-D-ribose + L-lysyl-[protein] (rxn56965)
Consumed in:
- H2O + Nicotinamide <=> NH3 + Niacin (rxn00938, EC 3.5.1.19, 3.5.1.4)
- S-Adenosyl-L-methionine + Nicotinamide <=> S-Adenosyl-homocysteine + 1-Methylnicotinamide (rxn00939, EC 2.1.1.1)
- H+ + Nicotinamide => NAD (rxn06612, EC 2.4.2.30)
- ATP + D-Ribose + Nicotinamide <=> H2O + ADP + Nicotinamide ribonucleotide (rxn11355)
- Nicotinamide <=> Nicotinamide_biomass (rxn31152)
- Nicotinamide <=> C00153_biomass (rxn31743)
- Nicotinamide + 2-carboxylate-4-methyl-5-beta-(ethyl adenosine 5-diphosphate) thiazole => NAD + Glycine + L-Cysteine (rxn38703)